Adenylate cyclase activation signaling ( GPCR signaling (G alpha i) )
Source: INOH, through Pathway Commons. Organism: Homo sapiens.
Pathway Commons derived these pairs by rule from the database's reactions. Any PMIDs belong to those reactions, and may not test the pair. Where INOH names a whole class, such as kinases, every member is listed, tested or not.

Relations between its molecules:
Found in complexes with one another: ADCY1, GNAS.
Found in complexes with one another: ADCY10, GNAS.
Found in complexes with one another: ADCY2, GNAS.
Found in complexes with one another: ADCY3, GNAS.
Found in complexes with one another: ADCY4, GNAS.
Found in complexes with one another: ADCY5, GNAS.
Found in complexes with one another: ADCY6, GNAS.
Found in complexes with one another: ADCY7, GNAS.
Found in complexes with one another: ADCY8, GNAS.
Found in complexes with one another: ADCY9, GNAS.

Genes (11): ADCY1, ADCY10, ADCY2, ADCY3, ADCY4, ADCY5, ADCY6, ADCY7, ADCY8, ADCY9, GNAS